Reaction: O2 + Benzyl alcohol <-> H2O2 + Benzaldehyde (SABIO-RK)
KEGG Reaction: R01491
MetaNetX Reaction: MNXR107025

Pleurotus eryngii: aryl-alcohol oxidase (EC 1.1.3.7).
  - O2 + Benzyl alcohol => H2O2 + Benzaldehyde; rate law Michaelis-Menten; recombinant; pH 6, 24 °C; Km(Benzyl alcohol) 0.000632 ± 0.000158 M, concentration(Benzyl alcohol) 0 to 0.008 M, kcat/Km(Benzyl alcohol) 4.7e+04 ± 9000 M^-1 s^-1, kcat 30 ± 2 s^-1
Also curated for: Pleurotus eryngii EC 1.1.3.7 aryl-alcohol oxidase (PMID 15813702).